Pathway: biotin biosynthesis
Organism: Dechloromonas aromatica (strain RCB)

Class: Cofactor biosynthesis

Member: Malonyl-[acyl-carrier protein] O-methyltransferase, gene bioC (Daro_2899), UniProt Q47C02, EC 2.1.1.197
  malonyl-[ACP] + S-adenosyl-L-methionine = malonyl-[ACP] methyl ester + S-adenosyl-L-homocysteine [RHEA:17105]
  Evidence for the pathway: by sequence model
Member: 8-amino-7-oxononanoate synthase, gene bioF (Daro_2897), UniProt Q47C04, EC 2.3.1.47
  6-carboxyhexanoyl-[ACP] + L-alanine + H(+) = (8S)-8-amino-7-oxononanoate + holo-[ACP] + CO2 [RHEA:42288]
  Cofactors: pyridoxal 5'-phosphate
  Function: Catalyzes the decarboxylative condensation of pimeloyl-[acyl-carrier protein] and L-alanine to produce 8-amino-7-oxononanoate (AON), [acyl-carrier protein], and carbon dioxide.
  Evidence for the pathway: by sequence model

Sub-pathway: biotin from 7,8-diaminononanoate
Step 2 of 2: Biotin synthase, gene bioB (Daro_0618), UniProt Q47IF6, EC 2.8.1.6
  (4R,5S)-dethiobiotin + (sulfur carrier)-SH + 2 reduced [2Fe-2S]-[ferredoxin] + 2 S-adenosyl-L-methionine = (sulfur carrier)-H + biotin + 2 5'-deoxyadenosine + 2 L-methionine + 2 oxidized [2Fe-2S]-[ferredoxin] [RHEA:22060]
  Cofactors: [4Fe-4S] cluster, [2Fe-2S] cluster
  Function: Catalyzes the conversion of dethiobiotin (DTB) to biotin by the insertion of a sulfur atom into dethiobiotin via a radical-based mechanism.
  Evidence for the pathway: by sequence model
